Organism: Homo sapiens
Source: miRTarBase
Content: experimentally tested microRNA to target interactions; genes are those of the organism named

Weak evidence from HITS-CLIP, PMID 19536157 (49):
MTF2 THRB FZD2 LHX5 LRRC2 MAML1 PTPRN2 TMEM174 STX6 CDC42BPA UBE2Q1 LMTK2 SLC22A3 CSNK1A1 SAMD7 TAL2 SEC62 THBS2 GPR146 TMEM78 KRTAP21-2 GALR1 BDKRB2 PALM2AKAP2 B3GALNT1
PNKD GPR155 FGF1 METTL15 GRIN2A CSRNP3 LRP6 POU2F2 ABCG5 EBF4 NEGR1 RAD50 SH3GLB1 KCNK5 ZG16 SPDYE1 SCOC SETD7 RRP36 N4BP2 CPAP KRTAP4-9 NOTCH2 DTX1

Weak evidence from HITS-CLIP, PMID 21572407 (1):
STAM

Weak evidence from HITS-CLIP, PMID 22927820 (1):
HNRNPU

Weak evidence from HITS-CLIP, PMID 23313552 (4):
DHCR24, SPAG9, TACR3, TFRC

Weak evidence from HITS-CLIP, PMID 23824327 (216):
MIB1, RIMS4, NUDT3, FBXL16, YY2, QPRT, RSL1D1, POLR3D, RFT1, DR1, KLHL28, DGKD, TMEM43, USF3, PROM1, RWDD1, MAGT1, CD44, KIN, LRRTM2, S100A7A, HIP1, NAV2, PLCL1, FBXO21,
CAMK2G, DHTKD1, MTA3, VAMP8, HRH1, USP32, SCYL3, NPTX1, DUSP10, MSH6, DNAH10OS, NFKBID, ITGA1, DIAPH1, ARRDC3, SEMA3E, NLGN4X, KLF8, SLC35B3, RGS17, WSB1, GK5, SULT1C4, WDR3, EPPIN,
RBFOX1, ENTPD5, RALGPS2, EMP2, MYBPC1, MMUT, MYOCD, NOVA2, DCTN5, WDR59, NLRP9, TRABD2A, HHIP, PPARA, QRSL1, SHOX, FAM43B, ELOB, EXOC7, CCDC93, SSR3, KCNJ6, MTFR1L, IL6R, FHL2,
ZNF286A, GOSR2, AKIP1, AICDA, PTPRM, TBXA2R, ZSCAN23, KRT32, PLEKHA6, ZNF85, RPAP2, PLSCR1, POFUT4, P2RX7, CLIC5, ATG10, FOXO1, CERS4, NARS1, KCNK6, SLC26A7, EXOC5, PDGFA, WDR26, LHX9,
PRLR, C15orf61, CD86, SF3A1, KLHL14, EEF1E1, PRKCB, AS3MT, KMT2A, OLIG3, TGFBR3, CD55, FAM217B, WASF3, IGSF9B, EMX2, ASCL1, PLAAT3, RBM27, CALCOCO2, OXSR1, HIVEP3, DTHD1, ZC2HC1A, ELAVL3,
CALHM5, ZNF566, TRAPPC10, FOXR2, GDAP1L1, FAM181B, AHCY, RCAN1, CADM2, SVEP1, KANSL1, ZNF557, ABI2, TAOK1, ZSCAN2, CD82, CCDC171, MC2R, PRSS21, CD200, EGFLAM, HSPA6, FSIP2, ANKRD28, GPC5,
ITIH5, PLXNA3, AQP3, USP37, PITPNM3, LPP, GIN1, CFHR5, FBXO9, PTPRT, SLC4A1, TTF2, FAM53B, SPRY3, EPHX2, PGM2L1, ZBTB38, CBLN2, EPPIN-WFDC6, AGPAT1, ONECUT3, UGT2B28, HCFC2, SH3PXD2A, UQCRB,
SHROOM1, CAPN13, ZNF283, CELF1, ATXN3, PRRG4, ATXN3L, NRN1, ADPRH, FAM9C, RANGAP1, GAPVD1, CABP4, NECTIN4, KCNK2, JAG2, MSANTD3, ZFX, GJD2, CD84, CFAP97D1, GFRA1, ATXN1, DHRS3, ATP6AP1L,
STAT5A, SDHAF2, PRIM1, COL4A4, KDM5A, PDE3A, PARG, SLC25A32, TMLHE, CDK12, WEE2, C1GALT1, CIMIP2B, VEGFB, CST3, CCL16

Weak evidence from HITS-CLIP, PMID 24906430 (1):
TNS1

Weak evidence from HITS-CLIP, PMID 27418678 (4):
ADAMTS18, PIK3CB, YWHAB, RBM26

Weak evidence from PAR-CLIP, HITS-CLIP, PMID 21572407 (1):
TMCO1

Weak evidence from PAR-CLIP, PMID 20371350 (3):
BCOR, ZNF195, ZNF791

Weak evidence from PAR-CLIP, PMID 21572407 (12):
- ADIPOR2 (adiponectin receptor 2)
- CDK6 (cyclin dependent kinase 6)
- EIF2S1 (eukaryotic translation initiation factor 2 subunit alpha)
- MAP3K5 (mitogen-activated protein kinase kinase kinase 5)
- MYORG (myogenesis regulating glycosidase)
- NUP37 (nucleoporin 37)
- PLP1 (proteolipid protein 1)
- PPP2CB (protein phosphatase 2 catalytic subunit beta)
- TRIM8 (tripartite motif containing 8)
- VAV3 (vav guanine nucleotide exchange factor 3)
- ZIC5 (Zic family zinc finger 5)
- ZSCAN12 (zinc finger and SCAN domain containing 12)

Weak evidence from PAR-CLIP, PMID 22012620 (4):
FIGN, IGF1, MLLT10, TIMM17A

Weak evidence from PAR-CLIP, PMID 22100165 (6):
- ATIC (5-aminoimidazole-4-carboxamide ribonucleotide formyltransferase/IMP cyclohydrolase)
- ATXN7 (ataxin 7)
- HMX3 (H6 family homeobox 3)
- TFDP2 (transcription factor Dp-2)
- TMEM196 (transmembrane protein 196)
- ZNF99 (zinc finger protein 99)

Weak evidence from PAR-CLIP, PMID 22291592 (1):
PRELID2

Weak evidence from PAR-CLIP, PMID 23446348 (5):
OTUD4, DEK, RIMS3, DSTN, ARID3A

Weak evidence from PAR-CLIP, PMID 23592263 (4):
NAA25, PATL1, PIK3C2B, SGK1

Weak evidence from PAR-CLIP, PMID 24398324 (2):
- XPO4 (exportin 4)
- ZC3H11A (zinc finger CCCH-type containing 11A)

Weak evidence from PAR-CLIP, PMID 26701625 (3):
VGLL2, ZFP36L1, ZNF704

microRNA: hsa-miR-4753-3p
